# CDX2
Type: protein
Organism: Homo sapiens
Identifier: Q99626
Protein name: Homeobox protein CDX-2

Targets:
1. CDX2 is a component of CDX2/PAX6/P300 (complex). PMID 10506141
2. CDX2 increases the expression of CDH17 by transcriptional regulation. PMID 20568120
3. CDX2 increases the expression of FUT2 by transcriptional regulation (indirect). PMID 22547830
4. CDX2 increases the expression of INS by transcriptional regulation (indirect). PMID 12783165
5. CDX2 increases the expression of LCT by transcriptional regulation. PMID 9148757
6. CDX2 increases the expression of MEP1A by transcriptional regulation. PMID 22326557
7. CDX2 increases the expression of MUC2 by transcriptional regulation. PMID 12559945
8. CDX2 increases the expression of TFF3 by transcriptional regulation. PMID 17182120
9. CDX2 increases the expression of UGT1A10 by transcriptional regulation. PMID 15044625
10. CDX2 increases the expression of UGT1A8 by transcriptional regulation. PMID 15044625
11. CDX2 increases the expression of VIL1 by transcriptional regulation (indirect). PMID 19371634